Reaction: O2 + Pyridoxine phosphate <-> Pyridoxal phosphate + H2O2 (SABIO-RK)

Escherichia coli: pyridoxal 5'-phosphate synthase (EC 1.4.3.5), pdxH (P0AFI7). Source: Kinetic limitation and cellular amount of pyridoxine (pyridoxamine) 5'-phosphate oxidase of Escherichia coli K-12 (PMID 7860596).
  - O2 + Pyridoxine phosphate => H2O2 + Pyridoxal phosphate; cofactor Riboflavin-5-phosphate; rate law Michaelis-Menten; recombinant; 37 °C; Vmax 1.482e-05 mol s^-1 g^-1, Km(Pyridoxine phosphate) 2e-06 M, concentration(Riboflavin-5-phosphate) 2e-06 M, concentration(unknown compound) 0.001 to 0.002 mg/ml, kcat 0.76 s^-1, concentration(Pyridoxine phosphate) 0 to 0.00015 M, kcat/Km(Pyridoxine phosphate) 3.8e+05 M^-1 s^-1
  - Pyridoxine phosphate + O2 => Pyridoxal phosphate + H2O2; cofactor Riboflavin-5-phosphate; rate law Competitive product inhibition; recombinant; 37 °C; concentration(unknown compound) 0.001 to 0.002 mg/ml, concentration(Riboflavin-5-phosphate) 2e-06 M, concentration(Pyridoxine phosphate) 0.00015 M, Ki(Pyridoxal phosphate) 8e-06 M
  - O2 + Pyridoxine phosphate => H2O2 + Pyridoxal phosphate; inhibited by 4-Deoxypyridoxine 5'-phosphate; cofactor Riboflavin-5-phosphate; rate law Competitive inhibition; recombinant; 37 °C; concentration(Pyridoxine phosphate) 0.00015 M, concentration(Riboflavin-5-phosphate) 2e-06 M, Ki(4-Deoxypyridoxine 5'-phosphate) 0.000105 M, concentration(unknown compound) 0.001 to 0.002 mg/ml
Homo sapiens: pyridoxal 5'-phosphate synthase (EC 1.4.3.5), PNPO (Q9NVS9). Source: Metabolism of vitamin B-6 by human liver (PMID 6088736).
  - Pyridoxine phosphate + O2 => H2O2 + Pyridoxal phosphate; tissue liver; cofactor Riboflavin-5-phosphate; rate law Michaelis-Menten; pH 8, 37 °C; Km(Pyridoxine phosphate) 1e-05 M, Vmax 1.483e-09 mol s^-1 g^-1, concentration(Pyridoxine phosphate) 0 to 0.001 M, concentration(Riboflavin-5-phosphate) 3e-06 M